Model for renal pathology in Dent's disease (due to a loss of ClC-5) The small peptide PTH (parathyroid hormone) and various forms of vitamin D (VitD; bound to their binding protein) pass the glomerular filter into the early proximal tubule (A)
Chloride and the endosomal–lysosomal pathway: emerging roles of CLC chloride transporters. Thomas J Jentsch. J Physiol. 2007 Feb 1;578(Pt 3):633-640. PMC2151350, F2

Model for renal pathology in Dent's disease (due to a loss of ClC-5) The small peptide PTH (parathyroid hormone) and various forms of vitamin D (VitD; bound to their binding protein) pass the glomerular filter into the early proximal tubule (A). PTH and VitD-binding protein complexes are normally endocytosed by proximal tubular cells after binding to megalin. PTH is degraded in lysosomes, whereas 1,25-VitD reaches VitD receptors that regulate the transcription of nuclear target genes (not shown) and 25-VitD is metabolized by mitochondrial enzymes: 1α-hydroxylase activates the precursor to the active hormone 1,25(OH)2-vitaminD3 (1,25-VitD), whereas the 24-hydroxylase inactivates VitD. The endocytotic uptake of PTH and VitD is severely impaired in the absence of ClC-5 (A and B; indicated by red minus symbols). As a consequence, their concentration increases in the lumen of later nephron segments compared to wild-type (A–C). This leads to an enhanced stimulation of apical PTH receptors (B; green plus symbols), causing the endocytosis and degradation of the sodium–phosphate cotransporter NaPi-2a (leading to phosphaturia) and increasing α-hydroxylase while decreasing 24-hydroxylase levels. Similar changes in hydroxylase levels also result from the impaired apical endocytosis of VitD, which acts on the transcription of the respective genes (not shown). The altered hydroxylase activities tend to produce more active hormone (1,25-VitD). Such an increase, however, is counteracted by a decrease in precursor availability due to its defective endocytotic uptake. Thus, depending on other factors, the amount of 1,25-VitD released into the blood may be decreased or increased (B). C, in contrast to proximal tubules, in which VitD is taken up primarily by apical endocytosis of its binding protein and is hence decreased in ClC-5 KO cells, it enters distal tubular cells mainly by diffusion of the free hormone. The increased luminal concentration of 1,25-VitD in distal segments of Clcn5− nephrons enhances the transcription of distal VitD target genes like that of the ion channel TRPV5 ().

Automatic matches of the figure's words to Homo sapiens gene names (unchecked): PTH, VDR, TRPV5
